Tetrahydropapaveroline
Mus musculus, Comparative Toxicogenomics Database, MeSH D013765

Interactions in context:
- Tetrahydropapaveroline inhibits the reaction [Lipopolysaccharides results in increased expression of IL1B mRNA] (PMID 8186192)
- Tetrahydropapaveroline inhibits the reaction [Lipopolysaccharides results in increased expression of IL1B protein] (PMID 8186192)
- Tetrahydropapaveroline inhibits the reaction [Lipopolysaccharides results in increased expression of IL6 mRNA] (PMID 8186192)
- Tetrahydropapaveroline inhibits the reaction [Lipopolysaccharides results in increased expression of TNF mRNA] (PMID 8186192)
- Tetrahydropapaveroline inhibits the reaction [Lipopolysaccharides results in increased expression of TNF protein] (PMID 8186192)
